Pathway: glycerophospholipid metabolism
Organism: Streptococcus pneumoniae serotype 2 (strain D39 / NCTC 7466)

Class: Membrane lipid metabolism

Member: Glycerol-3-phosphate dehydrogenase [NAD(P)+], gene gpsA (SPD_1918), UniProt Q04I82, EC 1.1.1.94
  dihydroxyacetone phosphate + NADH + H(+) => sn-glycerol 3-phosphate + NAD(+) [RHEA:11092]
  dihydroxyacetone phosphate + NADPH + H(+) => sn-glycerol 3-phosphate + NADP(+) [RHEA:11096]
  Location: Cytoplasm
  Evidence for the pathway: by sequence model
